Phosphatase-dependent scaffolding mechanisms of SHIP1 in AD
The SHIP1-inflammatory-lipid axis in Alzheimer’s disease: from genetic risk to spatiotemporal mechanistic insights. Rongjiao Xi, et al. J Neuroinflammation. 2026;23(NA). PMC13248449, F2

Phosphatase-dependent scaffolding mechanisms of SHIP1 in AD. SHIP1 serves as a central regulator of microglial activation by modulating several key inflammatory signaling pathways. It hydrolyzes PI(3,4,5)P₃ to PI(3,4)P₂, thereby inhibiting the PI3K-Akt-NF-κB axis and downstream proinflammatory gene expression (A). SHIP1 also directly suppresses NLRP3 inflammasome assembly and activation (B). Furthermore, it regulates signaling from immune receptors, including TREM2 (C), TLR4 (D), NOD2 (E), FcγR and CR3 (F), thereby influencing phagocytic and inflammatory responses in microglia. (Created at https://BioRender.com)

Candidate Homo sapiens genes, from OCR of the figure and alias matching: TREM2, SYNJ1, PTEN, TLR4, NOD2, MYD88, XIAP, SYK, NLRP3, NEK7, GSDMD
